Organism: Pongo abelii (Sumatran orangutan) (Pongo pygmaeus abelii)

Sub-pathway: tetrahydrobiopterin from 7,8-dihydroneopterin triphosphate
Step 1 of 3: 6-pyruvoyl tetrahydrobiopterin synthase, gene PTS, UniProt Q5REZ5, EC 4.2.3.12
  7,8-dihydroneopterin 3'-triphosphate = 6-pyruvoyl-5,6,7,8-tetrahydropterin + triphosphate + H(+) [RHEA:22048]
  Cofactors: Zn(2+)

Pathway: tetrahydrobiopterin biosynthesis (cofactor biosynthesis) in Pongo abelii (Sumatran orangutan) (Pongo pygmaeus abelii).
